Organism: Saccharomyces cerevisiae S288C
Source: Gene Ontology annotations (SGD)

Targets (2):
- FUS3 (S000000112), mitogen-activated serine/threonine-protein kinase FUS3: target of MAP kinase kinase activity, direct assay, PMID 8384702
- KSS1 (S000003272), mitogen-activated serine/threonine-protein kinase KSS1: target of MAP kinase kinase activity, direct assay, during or as part of response to pheromone triggering conjugation with cellular fusion, PMID 8668180

Protein: STE7
Regulator gene: S000002318, mitogen-activated protein kinase kinase STE7
